pre-replicative complex (pre-replicative complex [nucleoplasm])
Signalling relations curated in SPIKE. Organism: Homo sapiens.
Generated from Reactome pre_replicative_complex__nucleoplasm_1

Complex with members: MCM2-7